Pathway figure: Signaling pathways and proteins that increase or decrease STAT5 signaling in normal mammary epithelial cells
Paper: Signal transducer and activator of transcription 5 as a key signaling pathway in normal mammary gland developmental biology and breast cancer. Priscilla A Furth, et al. Breast Cancer Res. 2011;13(5):220-220. PMC3262193, Figure 3
Possible Homo sapiens genes, matched automatically to the figure's text: PRL, ELF5, JAK2, EGF, ERBB4, TGFA, AKT1, PAK1

Caption: Signaling pathways and proteins that increase or decrease STAT5 signaling in normal mammary epithelial cells. Research to date has identified several factors that contribute to higher levels of STAT5 activation or, conversely, reduce activation levels in normal mammary epithelial cells. E74-like factor 5 (ets domain transcription factor) (ELF5) acts in the PRL/JAK2 signaling pathway to increase levels of STAT5 activation in normal mammary epithelial cells. Other signaling pathway components that increase STAT5 activation are EGF, ErbB2, transforming growth factor-alpha (TGF-α), estrogen acting with the progesterone pathway acting downstream, GH/JAK2, IGF, and c-Src. The TGF-β signaling pathway can decrease STAT5 activation levels. Cellular proteins that contribute to increased STAT5 activation include PI 3-kinase enhancer A (PIKE-A), serine/threonine protein kinase Akt 1 (AKT-1), p21-activated kinase 1 (Pak1), the phosphotyrosine phosphatase Shp2, beta-integrin, and dystroglycan. Cellular proteins that have been shown to decrease STAT5 activation levels include caveolin-1 and suppressor of cytokine signaling 3 (SOCS-3). c-Src, human cellular-Src; EGF, epidermal growth factor; ErbB4, v-erb-b2 erythroblastic leukemia viral oncogene homolog 4, neuro/glioblastoma-derived oncogene homolog (avian); GH, growth hormone; IGF, insulin growth factor; JAK2, Janus kinase 2; PRL, prolactin; Shp2, Src homology region 2 domain-containing phosphatase-2; STAT5, signal transducer and activator of transcription 5.
